MNXR136500: rbs_408

Reaction: Lic-EIIBC [side 1] + lichenan 6-phoshate [side 1] = Lic-EIIBC-phosphate [side 1] + Lichenan [side 2]
Not balanced or not checked. Transport between compartments.
Compounds:
- Lic-EIIBC (MNXM12106; seedM:cpd16190)
- lichenan 6-phoshate (MNXM12108; seedM:cpd16192)
- Lic-EIIBC-phosphate (MNXM12107; seedM:cpd16191)
- Lichenan (MNXM1372569; seedM:cpd00370), C6H10O5, charge 0, SMILES O=C1CO[C@@H](CO)[C@H](O)[C@H]1O

The same reaction in each source database:
- ModelSEED rxn11127 (rbs_408): Lichenan [inside] + Lic-EIIBC-phosphate [outside] = Lic-EIIBC [outside] + lichenan 6-phoshate [outside]
